EC 2.4.1.329: sucrose 6(F)-phosphate phosphorylase

Reaction catalysed:
- sucrose 6(F)-phosphate + phosphate = beta-D-fructose 6-phosphate + alpha-D-glucose 1-phosphate
Other names: sucrose 6'-phosphate phosphorylase
Comments:
- The enzyme, isolated from the thermophilic bacterium Thermoanaerobacterium thermosaccharolyticum, catalyzes the reversible phosphorolysis of sucrose 6(F)-phosphate.
- It also acts on sucrose with lower activity.
Class: Transferases (EC 2.-.-.-) > Glycosyltransferases (EC 2.4.-.-) > Hexosyltransferases (EC 2.4.1.-)
Rhea reactions: sucrose 6(F)-phosphate + phosphate = beta-D-fructose 6-phosphate + alpha-D-glucose 1-phosphate (RHEA:38863)

Swiss-Prot proteins (2 in 2 organisms):
- Ilumatobacter coccineus (strain NBRC 103263 / KCTC 29153 / YM16-304): YM304_32550 (A0A6C7EEG6)
- Thermoanaerobacterium thermosaccharolyticum (strain ATCC 7956 / DSM 571 / NCIMB 9385 / NCA 3814 / NCTC 13789 / WDCM 00135 / 2032) (Clostridium thermosaccharolyticum): spp (D9TT09)
